Detoxification

ModelSEED biochemistry holds 207 reactions in this class.

Narrower classes: Acid Resistance; Antibiotic Resistance; Arsenate Detoxification; Cyanide Detoxification; Mercury Detoxification; Methylglyoxal Detoxification; Reactive Oxygen Specie Degradation; Selenium Metabolism; Seleno-Amino Acid Detoxification; Vancomycin Resistance

Pathways whose reactions all fall in this class (59):
- 4-hydroxy-2-nonenal detoxification (4 reactions)
- arginine dependent acid resistance (1 reactions)
- arsenate detoxification I (glutaredoxin) (11 reactions)
- arsenate detoxification II (glutaredoxin) (1 reactions)
- arsenate detoxification III (mycothiol) (8 reactions)
- arsenite oxidation I (respiratory) (4 reactions)
- arsenite oxidation II (respiratory) (2 reactions)
- ascorbate glutathione cycle (6 reactions)
- baicalein degradation (hydrogen peroxide detoxification) (4 reactions)
- cyanate degradation (3 reactions)
- cyanide degradation (1 reactions)
- cyanide detoxification I (3 reactions)
- cyanide detoxification II (2 reactions)
- D-galactose detoxification (6 reactions)
- detoxification of reactive carbonyls in chloroplasts (10 reactions)
- farnesylcysteine salvage pathway (4 reactions)
- fluoroacetate degradation (1 reactions)
- formaldehyde oxidation III (mycothiol-dependent) (3 reactions)
- formaldehyde oxidation IV (thiol-independent) (1 reactions)
- furfural degradation (11 reactions)
- glutathione-mediated detoxification I (9 reactions)
- glutathione-mediated detoxification II (9 reactions)
- homophytochelatin biosynthesis (2 reactions)
- L-glutamate degradation IX (via 4-aminobutanoate) (1 reactions)
- L-lactaldehyde degradation (aerobic) (3 reactions)
- L-malate degradation I (1 reactions)
- linezolid resistance (2 reactions)
- methanol oxidation to carbon dioxide (6 reactions)
- methanol oxidation to formaldehyde II (1 reactions)
- methylglyoxal degradation I (9 reactions)
- methylglyoxal degradation II (1 reactions)
- methylglyoxal degradation III (2 reactions)
- methylglyoxal degradation IV (5 reactions)
- methylglyoxal degradation V (4 reactions)
- methylglyoxal degradation VI (4 reactions)
- methylglyoxal degradation VII (1 reactions)
- mycothiol-mediated detoxification (2 reactions)
- oxidized GTP and dGTP detoxification (6 reactions)
- peptidoglycan biosynthesis IV (Enterococcus faecium) (20 reactions)
- peptidoglycan biosynthesis V (β-lactam resistance) (21 reactions)
- peptidoglycan cross-bridge biosynthesis II (E. faecium) (2 reactions)
- phenylmercury acetate degradation (2 reactions)
- phytochelatins biosynthesis (1 reactions)
- polymyxin resistance (9 reactions)
- reactive oxygen species degradation (5 reactions)
- selenate reduction (6 reactions)
- seleno-amino acid biosynthesis (plants) (3 reactions)
- seleno-amino acid detoxification and volatilization I (2 reactions)
- seleno-amino acid detoxification and volatilization II (6 reactions)
- seleno-amino acid detoxification and volatilization III (1 reactions)
- superoxide radicals degradation (2 reactions)
- superpathway of methylglyoxal degradation (16 reactions)
- superpathway of seleno-compound metabolism (17 reactions)
- tetracycline resistance (3 reactions)
- triclosan resistance (1 reactions)
- UDP-α-D-galactose biosynthesis (3 reactions)
- UDP-N-acetylmuramoyl-pentapeptide biosynthesis II (lysine-containing) (11 reactions)
- vancomycin resistance I (3 reactions)
- vancomycin resistance II (3 reactions)